A human gene variant entry

Variations:
mutations; OmimVar: 604455

Networks:
Glycine, serine and arginine metabolism (nt06033)
Folate metabolism (nt06038)

Diseases:
Sarcosinemia (H02657)

Name of this variant: SARDH deficiency
KEGG variant 1757v1, Homo sapiens
Type: 
Gene: SARDH  sarcosine dehydrogenase, mitochondrial precursor

References:
Bar-joseph I et al. Mutations in the sarcosine dehydrogenase gene in patients with sarcosinemia. Hum Genet 131:1805-10 (2012) doi:10.1007/s00439-012-1207-x
